Organism: Streptantibioticus cattleyicolor (strain ATCC 35852 / DSM 46488 / JCM 4925 / NBRC 14057 / NRRL 8057) (Streptomyces cattleya)

Member: L-propargylglycine--L-glutamate ligase, gene besA (SCATT_p06910), UniProt G8XHD8, EC 6.3.2.-
  L-propargylglycine + L-glutamate + ATP => L-gamma-glutamyl-L-propargylglycine + ADP + phosphate + H(+) [RHEA:59896] PMID:30867596
  Evidence for the pathway: experimental (PMID:30867596)
Member: L-2-amino-4-chloropent-4-enoate dechlorinase/desaturase, gene besB (SCATT_p06900), UniProt G8XHD7, EC 4.5.1.-
  L-2-amino-4-chloropent-4-enoate => L-propargylglycine + chloride + H(+) [RHEA:59892] PMID:30867596
  Cofactors: pyridoxal 5'-phosphate
  Function: Involved in the biosynthesis of terminal alkyne-containing amino acids such as L-propargylglycine (Pra) and L-beta-ethynylserine, that are produced as antibiotics by S.cattleya. Catalyzes gamma-elimination of chloride from 4-chloro-allyl-L-glycine (also named L-2-amino-4-chloropent-4-enoate), followed by an isomerization, to form the terminal-alkyne product L-propargylglycine.
  Evidence for the pathway: experimental (PMID:30867596)
Member: 4-chloro-allylglycine synthase, gene besC (SCATT_p06890), UniProt F8JJ25, EC 1.14.99.-
  4-chloro-L-lysine + AH2 + O2 => L-2-amino-4-chloropent-4-enoate + formaldehyde + A + NH4(+) + H2O [RHEA:59888] PMID:30867596
  Cofactors: Fe(2+)
  Evidence for the pathway: experimental (PMID:30867596)
Member: L-lysine 4-chlorinase, gene besD (SCATT_p06880), UniProt G8XHD5, EC 1.14.20.-
  L-lysine + chloride + 2-oxoglutarate + O2 + H(+) => 4-chloro-L-lysine + succinate + CO2 + H2O [RHEA:59884] PMID:30867596
  Cofactors: Fe(2+)
  Function: Involved in the biosynthesis of terminal alkyne-containing amino acids such as L-propargylglycine (Pra) and L-beta-ethynylserine, that are produced as antibiotics by S.cattleya. Catalyzes the chlorination of L-lysine at the C4 position, leading to the production of 4-chloro-L-lysine.
  Evidence for the pathway: experimental (PMID:30867596)
Member: L-gamma-glutamyl-L-propargylglycine hydroxylase, gene besE (SCATT_p06870), UniProt F8JJ27, EC 1.14.11.-
  L-gamma-glutamyl-L-propargylglycine + 2-oxoglutarate + O2 => L-gamma-glutamyl-(3R)-L-beta-ethynylserine + succinate + CO2 [RHEA:59900] PMID:30867596
  Cofactors: Fe(2+)
  Function: Involved in the biosynthesis of terminal alkyne-containing amino acids such as L-beta-ethynylserine, that are produced as antibiotics by S.cattleya. Catalyzes the hydroxylation of the dipeptide L-gamma-glutamyl-L-propargylglycine, leading to L-gamma-glutamyl-L-beta-ethynylserine. Cannot use L-propargylglycine as substrate.
  Evidence for the pathway: experimental (PMID:30867596)

Pathway: Amino-acid metabolism in Streptantibioticus cattleyicolor (strain ATCC 35852 / DSM 46488 / JCM 4925 / NBRC 14057 / NRRL 8057) (Streptomyces cattleya).
